Pathway figure: CAFET Algorithm Reveals Wnt/PCP Signature in Lung Squamous Cell Carcinoma
Paper: CAFET Algorithm Reveals Wnt/PCP Signature in Lung Squamous Cell Carcinoma. Yue Hu, et al. PLoS One. 2011;6(10):e25807. PMC3189939, F3
Text mining of the figure suggests these Homo sapiens genes: CTNNB1, SFRP4, KREMEN1, CELSR2, RYK, VANGL1, CAMK2D, PRKCA, CDC42, RHOA
Text mining of the figure suggests these Mus musculus genes: Wnt11, Ctnnb1, pcp, Sfrp4, Kremen1, Celsr2, Ryk, Vangl1, Camk2d, Prkca, Cdc42, Rhoa

Caption: The three branches of Wnt signaling are shown –calcium (pink background), beta-catenin (green background), and PCP (blue background). Up/down arrows indicate overexpression and downregulation, respectively, in Group 1 samples. Genes whose expression change is consistent with canonical pathway inhibition and PCP pathway activation are colored red. Those genes promoting canonical signaling and inhibiting the PCP branch are colored green. Genes with no significant change in expression, or whose expression change has no selectivity between the canonical and non-canonical branches are colored white. The down-regulation of CAMK2D and PRKCA (dark blue) acts to inhibit Wnt Ca2+ signaling.
